SGMS2, sphingomyelin synthase 2 (Macaca mulatta)
================================================

Lipid-related gene in the LIPID MAPS Proteome Database (LMP014821). Gene ID 695947. UniProt F7DR07.

Alternate names: phosphatidylcholine:ceramide cholinephosphotransferase 2;
Map Location: chromosome:5
KEGG pathways: Metabolic pathways; Sphingolipid metabolism
GO function: ceramide cholinephosphotransferase activity (IEA)
GO process: sphingomyelin biosynthetic process (IEA)
GO component: integral component of Golgi membrane (IEA); integral component of plasma membrane (IEA)
Domains: Sphingomyelin synthase-like domain